MNXR171901: N(4)-acetylcytidine amidohydrolase

Reaction: H(+) + acetate + cytosine = N(4)-acetylcytosine + H2O
Mass and charge balanced.
EC numbers: 3.5.1.135 (N(4)-acetylcytidine amidohydrolase)

The same reaction in each source database:
- Rhea 62940: N(4)-acetylcytosine + H2O = cytosine + acetate + H(+)
